Organism: Homo sapiens

Steps (the source gives no order):

(1) Metabotropic glutamate receptors bind glutamate
Inputs: L-Glu [extracellular region] + GRM1-8 [plasma membrane]
Outputs: GRM1-8:L-Glu [plasma membrane]
The metabotropic glutamate receptors (mGluRs) are members of the group C family of G-protein-coupled receptors (GPCRs) (Pin JP et al, 1995; Conn PJ and Pin JP, 1997). Metabotropic glutamate receptors are characterized by a large N-terminal extracellular domain of approximately 560 amino acids which possesses the glutamate binding domain and confers selectivity for agonists. There are eight mGluRs, 1-8 (Desai MA et al, 1995; Flor PJ et al, 1995; Emile L. et al, 1996; Flor PJ et al, 1995b; Minakami R et al, 1994; Laurie DJ et al, 1997; Wu S et al, 1998 respectively). They can be subdivided into 'groups' according to their sequence homology, signal transduction mechanisms and pharmacological properties. Group I contains mGluR1 and 5; Group II contains mGluR2 and 3; Group III contains mGluR4,6,7 and 8 (Nakanishi S, 1992). Group I receptors activate PLC downstream via coupling to Gq/11. Groups II and III inhibit adenylyl cyclase via coupling to Gi.
Like all glutamate receptors, mGluRs bind to glutamate, an amino acid that functions as an excitatory neurotransmitter. Glutamate is the most abundant excitatory neurotransmitter in the mammalian nervous system.
Where:
  L-Glu = L-glutamate(1-)
  GRM1-8 = any of GRM1,GRM5, GRM2,GRM3,GRM4,GRM6,GRM7,GRM8
  GRM1,GRM5 = any of GRM1, GRM5
  GRM2,GRM3,GRM4,GRM6,GRM7,GRM8 = any of GRM2, GRM3, GRM4, GRM6, GRM7, GRM8
  GRM1-8:L-Glu = complex of L-Glu, GRM1-8
Evidence (PubMed): 7908515, 8887960, 7476890, 7620613, 9131252, 9473604, 1329206, 7623957, 9144651, 7617140
Leads on, in another pathway, to: Liganded Gq-activating GPCRs bind inactive heterotrimeric Gq

(2) CASR binds Ca2+
Inputs: Ca2+ [extracellular region] + CASR [plasma membrane]
Outputs: CASR:Ca2+ [plasma membrane]
The parathyroid glands play a role in ion homeostasis by sensing small changes in extracellular Ca2+ ion concentration. These glands express a cell surface receptor, calcium-sensing receptors (CaR) (Garrett JE et al, 1995) that is activated by increases in the concentration of extracellular calcium and by a variety of other cations. CaR serves as the primary physiological regulator of parathyroid hormone (PTH) secretion. CaR contributes to regulation of systemic calcium homeostasis by activation of Gq- (Kifor O et al, 1997) and Gi-linked (Kifor O et al, 2001) signaling pathways in the parathyroid glands, kidney and intestine.
Where:
  CASR:Ca2+ = complex of Ca2+, CASR
Evidence (PubMed): 7759551, 9144337, 11208605
Leads on, in another pathway, to: Liganded Gq-activating GPCRs bind inactive heterotrimeric Gq; Liganded Gi-activating GPCRs bind inactive heterotrimeric G-protein Gi

(3) T1R1/T1R3 dimer is the umami taste receptor
Inputs: L-Glu [extracellular region] + TAS1R1:TAS1R3 [plasma membrane]
Outputs: TAS1R1:TAS1R3:L-Glu [plasma membrane]
Dimers of the T1R1 and T1R3 receptors responds to the umami taste stimulus L-glutamate, signaling via the Gi family G-protein Gustducin (Caicedo et al. 2003).
Where:
  TAS1R1:TAS1R3 = complex of TAS1R1, TAS1R3
  TAS1R1:TAS1R3:L-Glu = complex of L-Glu, TAS1R1:TAS1R3
Evidence (PubMed): 14586025, 11917125
Leads on, in another pathway, to: Liganded Gi-activating GPCRs bind inactive heterotrimeric G-protein Gi

(4) T1R2/T1R3 dimer is a sweet taste receptor
Inputs: Sweet taste compounds [extracellular region] + TAS1R2:TAS1R3 [plasma membrane]
Outputs: TAS1R2:TAS1R3:Sweet taste compounds [plasma membrane]
A dimer of T1R2 and T1R3 receptors responds to diverse stimuli associated with the human sense of sweet taste, such as sucrose, d-tryptophan, aspartame, and saccharin. Signaling occurs via the Gi family G-protein Gustducin (Caicedo et al. 2003).
Where:
  Sweet taste compounds = any of D-Trp, Suc, aspartame, SACC, sodium cyclamate, Glc, Fru, Mal
  D-Trp = D-tryptophan
  Suc = sucrose
  aspartame = aspartame zwitterion
  SACC = saccharin
  sodium cyclamate = Cyclamate
  Glc = D-glucopyranose
  Fru = D-fructose
  Mal = maltose
  TAS1R2:TAS1R3 = complex of TAS1R2, TAS1R3
  TAS1R2:TAS1R3:Sweet taste compounds = complex of Sweet taste compounds, TAS1R2:TAS1R3
Evidence (PubMed): 14586025, 11917125
Leads on, in another pathway, to: Liganded Gi-activating GPCRs bind inactive heterotrimeric G-protein Gi

(5) T2Rs bind bitter-tasting compounds
Inputs: TAS2Rs [plasma membrane] + Bitter-tasting compounds [extracellular region]
Outputs: TAS2Rs:Bitter-tasting compounds [plasma membrane]
Humans can perceive thousands of compounds as bitter-tasting despite having around 25 bitter taste receptors, encoded by the Taste 2 Receptor (TAS2R or T2R) gene family (Adler et al. 2000, Chandrashekar et al. 2000, Matsunami et al. 2000), which signal via the Gi family G-protein Gustducin (Caicedo et al. 2003). Some receptors recognize only a few agonists while others have moderate or broad agonist ranges (Meyerhof et al. 2009). Although there is no clear correlation between bitterness and toxicity (Glendinning 1994), it is generally believed that this sense prevents mammals from ingesting potentially harmful food constituents.
Bitter compounds are numerous, esitimates for natural bitter compounds are in the tens of thousands. They are structurally diverse, including hydroxy fatty acids, fatty acids, peptides, amino acids, amines, amides, azacycloalkanes, N-heterocyclic compounds, ureas, thioureas, carbamides, esters, lactones, carbonyl compounds, phenols, crown ethers, terpenoids, secoiridoids, alkaloids, glycosides, flavonoids, steroids, halogenated or acetylated sugars, and metal ions (DuBois et al. 2008). The representative set of compounds in this reaction are taken from Table 1 in Meyerhof et al. (2009).
Where:
  TAS2Rs = any of TAS2R1, TAS2R10, TAS2R13, TAS2R14, TAS2R16, TAS2R19, TAS2R20, TAS2R3, TAS2R30, TAS2R31, TAS2R38, TAS2R39, TAS2R4, TAS2R40, TAS2R41, TAS2R42, TAS2R43, TAS2R45, TAS2R46, TAS2R5, TAS2R50, TAS2R60, TAS2R7, TAS2R8, TAS2R9
  Bitter-tasting compounds = any of Absynthin, Aloin, AITC, Amarogentin, Amygdalin, Andrographolide, Arborescin, Arbutin, Arglabin, Aristolochic acid, Artemorin, Brucine, Camphor, Caffeine, Cascarillin, Chloramphenicol, Cnicin, Colchicine, coumarin, Crispolide, Cucurbitacin B, Cucurbitacin E, Erythromycin, Ethylpyrazine, Falcarindiol, Grosshemin, Helicin, cis-isohumulone, Limonin, Noscapine, Papaverine, Parthenolide, Picrotoxinin, Phenethyl isothiocyanate, Quassin, Quinine, Salicin, Sinigrin, Strychnine, Tatridin B, Thiamine, Alpha-thujone, Yohimbine
  Absynthin = absinthin
  AITC = allyl isothiocyanate
  Arbutin = hydroquinone O-beta-D-glucopyranoside
  Aristolochic acid = aristolochic acid A
  Thiamine = vitamin B1
  TAS2Rs:Bitter-tasting compounds = complex of TAS2Rs, Bitter-tasting compounds
Evidence (PubMed): 21481196, 7878094, 14586025, 10766242, 20022913, 10761934, 10761935
Leads on, in another pathway, to: Liganded Gi-activating GPCRs bind inactive heterotrimeric G-protein Gi

(6) CASR binds CASR agonists
Inputs: CASR agonists [extracellular region] + CASR [plasma membrane]
Outputs: CASR:CASR agonists [plasma membrane]
Patients with chronic kidney disease often develop secondary hyperparathyroidism (SHPT), marked by high levels of circulating parathyroid hormone (PTH) and increased risk of morbidity and mortality. A novel peptide, etelcalcetide (AMG 416), acts as an agonist of the calcium-sensing receptor (CaSR). Etelcalcetide activates the human CaSR in vitro and reduces serum parathyroid hormone and FGF23 levels in healthy male subjects (Walter et al. 2013, Martin et al. 2014). As a long-acting CaSR agonist, etelcalcetide is an innovative new therapy for the treatment of hemodialysis patients with secondary hyperparathyroidism (Patel & Bridgeman 2018) instead of the conventional calcimimetic cinacalcet. Evocalcet is another calcium-sensing receptor (CASR) agonist recently approved in Japan for the treatment of secondary hyperparathyroidism in dialysis patients (Kawata et al. 2018, Akizawa et al. 2019). Cinacalcet, an oral calcimimetic, binds to the transmembrane domain of the CaSR and decreases PTH, calcium, and phosphorus levels. It is used to treat hyperparathyroidism due to parathyroid tumours or renal failure (Block et al. 2010, Chertow et al. 2012, Raggi et al. 2011, Akizawa et al. 2016).
Where:
  CASR agonists = any of etelcalcetide, evocalcet, cinacalcet
  etelcalcetide = etelcalcetide [Guide to Pharmacology:8375]
  evocalcet = evocalcet [Guide to Pharmacology:9042]
  cinacalcet = cinacalcet [Guide to Pharmacology:3308]
  CASR:CASR agonists = complex of CASR agonists, CASR
Evidence (PubMed): 20555319, 21148030, 23674604, 31486206, 24235081, 27071541, 23121374, 29614098

(7) GABAB heterodimeric receptor binds GABA
Inputs: GABBR1:GABBR2 [plasma membrane] + GABA [extracellular region]
Outputs: GABBR1:GABBR2:GABA [plasma membrane]
Gamma-aminobutyric acid (GABA) is the chief inhibitory neurotransmitter in the mammalian central nervous system. GABA exerts its effects through two ligand-gated channels and a the GPCR GABAB (Kaupmann K et al, 1998), which acts through G proteins to regulate potassium and calcium channels. GABAB can only bind GABA once it forms a heterodimer composed of the GABABR1 and GABABR2 receptors (White JH et al, 1998). The effects of this dimer are mediated by coupling to the G protein alpha i subunit, which inhibits adenylyl cyclase (Odagaki & Koyama 2001).
Where:
  GABBR1:GABBR2 = complex of GABBR2, GABBR1
  GABA = gamma-aminobutyric acid zwitterion
  GABBR1:GABBR2:GABA = complex of GABBR1:GABBR2, GABA
Evidence (PubMed): 9872316, 9844003, 11121889
Follows, from another pathway: Release of GABA at the synapse
Leads on, in another pathway, to: Binding of Gbeta/gamma to GIRK/Kir3 channels; Liganded Gi-activating GPCRs bind inactive heterotrimeric G-protein Gi; Association of GABA B receptor with G protein beta-gamma subunits

(8) GPRC6A can bind L-alpha amino acids and calcium
Inputs: GPRC6A [plasma membrane] + GPRC6A ligands [extracellular region]
Outputs: GPRC6A receptor:GPRC6A ligands [plasma membrane]
G-protein coupled receptor family C group 6 member A (GPRC6A, GPCR33) (Wellendorph P and Brauner-Osborne H, 2004) is a receptor that functions as a sensor for both L-amino acids and extracellular concentration of calcium ions. GPRC6A is a promiscuous L-alpha-amino acid receptor but has preference for the basic amino-acids L-Arg, L-Lys and L-ornithine (Wellendorph P et al, 2005). The effects of this receptor are mediated by coupling to the G protein alpha q/11 subunit, which activates a phosphatidylinositol-calcium second messenger system.
Where:
  GPRC6A ligands = any of Basic L-amino acids, Ca2+
  Basic L-amino acids = any of L-Arg, L-Lys, L-Orn
  L-Arg = L-argininium(1+)
  L-Lys = L-lysinium(1+)
  L-Orn = L-ornithinium(1+)
  GPRC6A receptor:GPRC6A ligands = complex of GPRC6A, GPRC6A ligands
Evidence (PubMed): 15194188, 15576628

Participating genes (40): CASR, GABBR1, GABBR2, GPRC6A, GRM1, GRM2, GRM3, GRM4, GRM5, GRM6, GRM7, GRM8, TAS1R1, TAS1R2, TAS1R3, TAS2R1, TAS2R10, TAS2R13, TAS2R14, TAS2R16, TAS2R19, TAS2R20, TAS2R3, TAS2R30, TAS2R31, TAS2R38, TAS2R39, TAS2R4, TAS2R40, TAS2R41, TAS2R42, TAS2R43, TAS2R45, TAS2R46, TAS2R5, TAS2R50, TAS2R60, TAS2R7, TAS2R8, TAS2R9

These steps make up the pathway: Class C/3 (Metabotropic glutamate/pheromone receptors)
Reactome R-HSA-420499

Parent pathway: GPCR ligand binding

The class C G-protein-coupled receptors are a class of G-protein coupled receptors that include the metabotropic glutamate receptors and several additional receptors (Brauner-Osborne H et al, 2007). Family C GPCRs have a large extracellular N-terminus which binds the orthosteric (endogenous) ligand. The shape of this domain is often likened to a clam. Several allosteric ligands to these receptors have been identified and these bind within the seven transmembrane region.
Evidence (PubMed): 17266540, 12782243